Lysine biosynthesis in an organism that the file does not name
Subsystem of OptFlux repository model iAP358, a genome-scale metabolic model of an organism that the file does not name. It holds 7 reactions.

- pyruvate + L-aspartate 4-semialdehyde -> 2,3-dihydrodipicolinate + 2 H2O in the cytoplasm. dapA, no gene assigned.
- 2,3-dihydrodipicolinate + H(+) + NADPH -> 2,3,4,5-tetrahydropyridine-2-carboxylate + NADP(+) in the cytoplasm. dapB, no gene assigned.
- 2,3,4,5-tetrahydropyridine-2-carboxylate + succinyl-CoA -> CoA + N-succinyl-L-2-amino-6-oxoheptanedioate in the cytoplasm. ychH, no gene assigned.
- N-succinyl-L-2-amino-6-oxoheptanedioate + L-glutamate <-> 2-oxoglutarate + N-succinyl-LL-2,6-diaminoheptanedioate in the cytoplasm. unk, no gene assigned.
- H2O + N-succinyl-LL-2,6-diaminoheptanedioate -> LL-2,6-diaminoheptanedioate + succinate in the cytoplasm. pepV, no gene assigned.
- LL-2,6-diaminoheptanedioate <-> meso-2,6-diaminoheptanedioate in the cytoplasm. unk, no gene assigned.
- meso-2,6-diaminoheptanedioate -> L-lysine + CO2 in the cytoplasm. lysA, no gene assigned.